# L1CAM
Type: protein
Organism: Homo sapiens
Identifier: P32004
Protein name: Neural cell adhesion molecule L1

Curated causal relations that act on it:
1. RPS6K (protein family: RPS6KA5, RPS6KA4, RPS6KA3, RPS6KA2, RPS6KA1) up-regulates the activity of L1CAM by phosphorylation at Ser1152 (RSKGGKYsVKDKEDT).
  Evidence (PMID 8663493; Rattus norvegicus, PC-12 cell): Western blot analysis demonstrated that the L1 kinase activity from PC12 cells that phosphorylated this site was co-eluted with the S6 kinase, p90(rsk). Moreover, S6 kinase activity and p90(rsk) immunoreactivity co-immunoprecipitate with L1 from brain, and metabolic labeling studies have demonstrated that Ser1152 is phosphorylated in vivo in the developing rat brain.   These data demonstrate that the membrane-proximal 15 amino acids of the cytoplasmic domain of L1 are important for neurite outgrowth on L1, and the interactions it mediates may be regulated by phosphorylation of Ser1152.
2. RPS6KA1 (Ribosomal protein S6 kinase alpha-1) up-regulates the activity of L1CAM by phosphorylation at Ser1152 (RSKGGKYsVKDKEDT).
  Evidence (PMID 8663493; Rattus norvegicus, PC-12 cell): Western blot analysis demonstrated that the L1 kinase activity from PC12 cells that phosphorylated this site was co-eluted with the S6 kinase, p90(rsk). Moreover, S6 kinase activity and p90(rsk) immunoreactivity co-immunoprecipitate with L1 from brain, and metabolic labeling studies have demonstrated that Ser1152 is phosphorylated in vivo in the developing rat brain.   These data demonstrate that the membrane-proximal 15 amino acids of the cytoplasmic domain of L1 are important for neurite outgrowth on L1, and the interactions it mediates may be regulated by phosphorylation of Ser1152.
3. RPS6KA2 (Ribosomal protein S6 kinase alpha-2) up-regulates the activity of L1CAM by phosphorylation at Ser1152 (RSKGGKYsVKDKEDT).
  Evidence (PMID 8663493; Rattus norvegicus, PC-12 cell): Western blot analysis demonstrated that the L1 kinase activity from PC12 cells that phosphorylated this site was co-eluted with the S6 kinase, p90(rsk). Moreover, S6 kinase activity and p90(rsk) immunoreactivity co-immunoprecipitate with L1 from brain, and metabolic labeling studies have demonstrated that Ser1152 is phosphorylated in vivo in the developing rat brain.   These data demonstrate that the membrane-proximal 15 amino acids of the cytoplasmic domain of L1 are important for neurite outgrowth on L1, and the interactions it mediates may be regulated by phosphorylation of Ser1152.
4. PRKCA (Protein kinase C alpha type) down-regulates the activity of L1CAM by phosphorylation at Thr1172 (ARPMKDEtFGEYRSL).
  Evidence (PMID 20335502; Homo sapiens, PANC-1 cell): CKII phosphorylates T1172 of the L1 CD and phosphorylation of T1172 is responsible for loss of 2C2 signal.
5. NME1 (Nucleoside diphosphate kinase A) represses the expression of L1CAM by transcriptional regulation (indirect).
  Evidence (PMID 17671192; Homo sapiens): To elucidate the molecular mechanism of Nm23-H1 motility suppression, expression microarray analysis of an MDA-MB-435 cancer cell line overexpressing wild-type Nm23-H1 was done and cross-compared with expression profiles from lines expressing the P96S and S120G mutants. Nine genes, MET, PTN, SMO, FZD1, L1CAM, MMP2, NETO2, CTGF, and EDG2, were down-regulated by wild-type but not by mutant Nm23-H1 expression.
6. CSNK2A1 (Casein kinase II subunit alpha) acts, with unknown effect, on L1CAM by phosphorylation at Ser1181 (GEYRSLEsDNEEKAF).
  Evidence (PMID 8592152; Rattus norvegicus, brain): Serine to alanine substitutions in these peptides indicate that the CKII phosphorylation site is at Ser1,181.   Finally, in vivo radiolabeling indicates that Ser1,181 is phosphorylated in newborn rat brain. These data show that CKII is associated with and able to phosphorylate L1.